Transport of unknown mechanism in Plasmodium vivax Sal-1
Subsystem of iAM_Pv461, a genome-scale metabolic model of Plasmodium vivax Sal-1. It holds 1 reaction.
The model file names no subsystems; reactions are grouped by the subsystem or pathway that their identifiers have in BiGG, VMH, KEGG or MetaCyc, so a group may be only a fragment of its pathway.

1. Thiamine transprot (passive - red blood cell) (THMtrbc)
   Thiamin [extracellular space] <=> Thiamin [cytosol]
   MetaNetX MNXR131128